Organism: Shewanella oneidensis MR-1
Source: RegPrecise 3
Regulator type: Transcription factor
Regulation mode: activator (repressor)
Size: 3 genes in 1 operons
Method: comparative genomics reconstruction; positions are relative to the first gene's start codon

Regulated operons:
Operon lldE-lldF-lldG
  Site: TAAATTAGGGCTACTTATTTA at -123 (score 6.2)
  lldE (SO_1520): Predicted L-lactate dehydrogenase, Fe-S oxidoreductase subunit YkgE
  lldF (SO_1519): Predicted L-lactate dehydrogenase, Iron-sulfur cluster-binding subunit YkgF
  lldG (SO_1518): Predicted L-lactate dehydrogenase, hypothetical protein subunit SO1518

Regulon: LldR regulon
Biological process: Lactate utilization
Effector: L-lactate
Regulator family: LysR
Regulator locus tag: SO_3460
Regulog: LldR - Shewanellaceae
